MNXR184857: reaction in the MetaNetX namespace

Reaction: H(+) + AMP + L-firefly luciferyl-CoA = CoA + (L-firefly luciferyl)adenylate
Mass and charge balanced.
Compounds:
- H(+) (MNXM1; mnx:PROTON), H, charge 1, SMILES [H+]
- AMP (MNXM728294; chebi:456215), C10H12N5O7P, charge -2, SMILES NC1=NC=NC2=C1N=CN2[C@@H]1O[C@H](COP(=O)([O-])[O-])[C@@H](O)[C@H]1O
- L-firefly luciferyl-CoA (MNXM745493; chebi:138328), C32H38N9O18P3S3, charge -4, SMILES CC(C)(COP(=O)([O-])OP(=O)([O-])OC[C@H]1O[C@@H](N2C=NC3=C2N=CN=C3N)[C@H](O)[C@@H]1OP(=O)([O-])[O-])[C@@H](O)C(=O)NCCC(=O)NCCSC(=O)[C@@H]1CSC(C2=NC3=C(C=C(O)C=C3)S2)=N1
- CoA (MNXM727276; chebi:57287), C21H32N7O16P3S, charge -4, SMILES CC(C)(COP(=O)([O-])OP(=O)([O-])OC[C@H]1O[C@@H](N2C=NC3=C2N=CN=C3N)[C@H](O)[C@@H]1OP(=O)([O-])[O-])[C@@H](O)C(=O)NCCC(=O)NCCS
- (L-firefly luciferyl)adenylate (MNXM818568; metacycM:CPD-20208), C21H19N7O9PS2, charge -1, SMILES NC1=NC=NC2=C1N=CN2[C@@H]1O[C@H](COP(=O)([O-])OC(=O)[C@@H]2CSC(C3=NC4=CC=C(O)C=C4S3)=N2)[C@@H](O)[C@H]1O

The same reaction in each source database:
- MetaCyc RXN-18842: (L-firefly luciferyl)adenylate + coenzyme A => L-firefly luciferyl-CoA + AMP + H+
- ModelSEED rxn42909: CoA + (L-firefly luciferyl)adenylate = AMP + H+ + L-firefly luciferyl-CoA
